Aldh1a3 (MGI:MGI:1861722)
Organism: Mus musculus
Type: Gene Ontology causal activity model

Annotated activities:
- Aldh1a3 has 3-chloroallyl aldehyde dehydrogenase activity [author statement supported by traceable reference: PMID 10906479]
- Aldh1a3 has NAD+ binding [direct assay: PMID 16241904]
- Aldh1a3 has aldehyde dehydrogenase (NAD+) activity [direct assay: PMID 16241904]
- Aldh1a3 has aldehyde dehydrogenase [NAD(P)+] activity [direct assay: PMID 11044606]
- Aldh1a3 acts causally upstream of or within retinoic acid metabolic process (occurs in pigmented retinal epithelium) [mutant phenotype: PMID 16207763]
- Aldh1a3 acts causally upstream of or within positive regulation of apoptotic process (occurs in perioptic mesenchyme) [genetic interaction: PMID 16207763]
- Aldh1a3 acts causally upstream of or within positive regulation of retinoic acid receptor signaling pathway [sequence orthology: PMID 11013254]
- Aldh1a3 acts causally upstream of or within embryonic eye morphogenesis [mutant phenotype: PMID 16611695]
- Aldh1a3 acts causally upstream of or within retinoic acid metabolic process (occurs in nasal pit) [mutant phenotype: PMID 17207476]
- Aldh1a3 acts causally upstream of or within retinoic acid metabolic process (occurs in optic cup) [genetic interaction: PMID 16207763]
- Aldh1a3 acts causally upstream of or within optic cup morphogenesis involved in camera-type eye development [genetic interaction: PMID 16611695]
- Aldh1a3 acts causally upstream of or within neuromuscular process controlling balance [mutant phenotype: PMID 23536097]
- Aldh1a3 acts causally upstream of or within retinoic acid metabolic process (occurs in perioptic mesenchyme) [mutant phenotype: PMID 16207763]
- Aldh1a3 acts causally upstream of or within retinoic acid biosynthetic process [direct assay: PMID 16241904]
- Aldh1a3 acts causally upstream of or within nucleus accumbens development (results in development of corpus striatum) [mutant phenotype: PMID 17207476]
- Aldh1a3 acts causally upstream of or within retinoic acid metabolic process (occurs in neural retinal epithelium) [genetic interaction, mutant phenotype: PMID 16207763]
- Aldh1a3 acts causally upstream of or within retinoic acid metabolic process (occurs in cornea epithelium) [genetic interaction, mutant phenotype: PMID 16207763]
- Aldh1a3 acts causally upstream of or within righting reflex [mutant phenotype: PMID 23536097]
- Aldh1a3 acts causally upstream of or within olfactory pit development (results in development of nasal pit) [mutant phenotype: PMID 17207476]
- Aldh1a3 acts causally upstream of or within face development [genetic interaction: PMID 17184764]
- Aldh1a3 acts causally upstream of or within locomotory behavior [mutant phenotype: PMID 23536097]
- Aldh1a3 acts causally upstream of or within inner ear morphogenesis [mutant phenotype: PMID 23536097]
- Aldh1a3 acts causally upstream of or within embryonic camera-type eye development [genetic interaction: PMID 17184764]
- Aldh1a3 has thyroid hormone binding [physical interaction: PMID 16241904]
Other statements:
- Aldh1a3 (located in cytoplasm (part of otocyst)) [direct assay: PMID 16615129]
- aldehyde dehydrogenase (NAD+) activity